Organism: Mus musculus

Receptors in cell-cell communication lists:
1. A0A338P795: listed by OmniPath ligrecextra; PMID 16713569, 12358597
2. Q91YU7: listed by OmniPath ligrecextra; inhibition
3. Tgfb1 (Transforming growth factor beta-1 proprotein): listed by OmniPath ligrecextra; stimulation; PMID 12429738, 10930463, 21677751, 8432736
4. Tgfb2 (Transforming growth factor beta-2 proprotein): listed by OmniPath ligrecextra; inhibition

Ligand: A0A3Q4EGK3